Curated chemical-gene interactions, Comparative Toxicogenomics Database
Organism: Homo sapiens

The compound affects the activity of protein polymorphism:
- SCN4A (PMID 11282107)

Compound: 2-methyl-4-chlorophenol (MeSH C430966)
